Caption: Overview of the biogeochemical cycle of nitrogen. The steps common to the human nitrate-nitrite-NO pathway are highlighted with thicker lines and bold characters. The catalytic centers (d1 heme and copper T2 center) of the enzymes responsible for the nitrite reduction to NO in those steps are also presented. Denitrification (a "respiratory" pathway), blue arrows; anaerobic ammonium oxidation (AnAmmOx; "respiratory" pathway), grey arrows; "denitrification/intra-aerobic methane oxidation" ("respiratory" pathway that links the nitrogen and carbon cycles), violet arrows; dinitrogen fixation (nitrogen assimilatory pathway), yellow arrow; assimilatory ammonification (nitrogen assimilatory pathway), orange arrows; "organic nitrogen pool", pink arrows; dissimilatory nitrate reduction to ammonium ("respiratory" pathway), green arrows; nitrification and complete ammonium oxidation (ComAmmOx) ("respiratory" pathways), black arrows. Adapted from Ref. with permission.
Paper: Putting xanthine oxidoreductase and aldehyde oxidase on the NO metabolism map: Nitrite reduction by molybdoenzymes. Luisa B. Maia, et al. Redox Biol. 2018 Oct;19:274-289. PMC6129670, F1
Pathway figure: Overview of the biogeochemical cycle of nitrogen
